Pathway figure: NPR-C signaling pathway
Paper: Pulmonary Arterial Hypertension Due to NPR-C Mutation: A Novel Paradigm for Normal and Pathologic Remodeling?. Emmanuel Eroume-A Egom. Int J Mol Sci. 2019 Jun;20(12):3063. PMC6628360, Figure 1

Caption: NPR-C signaling pathway. AC: adenylyl cyclase; ANP: Atrial Natriuretic Peptide; AKT: protein kinase B; ATP: adenosine triphosphate; BNP: Brain Natriuretic Peptide; cAMP: cyclic adenosine monophospate; CNP: C-type Natriuretic Peptide; DAG: diacylglycerol; Gi: G inhibitory protein; Gq: Gq protein; IP3: inositol triphosphate; MAPK: mitogen-activated protein kinase; PI3K: phosphatidylinositol 3 kinase; PIP2: phosphatidylinositol 4,5-bisphosphate; PLC: phospholipase C. +: stimulation; -: inhibition; ?: unknow. Reprint from [] with permission from Springer.
